MNXR196173: ditrans,tricis-hexaprenyl-diphosphate:isopentenyl-diphosphate hexaprenylcistransferase

Reaction: diphosphate (MNXM11) + di-trans,poly-cis-heptaprenyl diphosphate (MNXM1371141) = di-trans,poly-cis-hexaprenyl diphosphate (MNXM1371147) + isopentenyl diphosphate (MNXM83)
Mass and charge balanced.
Compounds:
- diphosphate (MNXM11; chebi:33019), HO7P2, charge -3, SMILES [H]OP(=O)([O-])OP(=O)([O-])[O-]
- di-trans,poly-cis-heptaprenyl diphosphate (MNXM1371141; metacycM:CPD-9455), C35H57O7P2, charge -3, SMILES CC(C)=CCC/C(C)=C/CC/C(C)=C/CC/C(C)=C\CC/C(C)=C\CC/C(C)=C\CC/C(C)=C\COP(=O)([O-])OP(=O)([O-])[O-]
- di-trans,poly-cis-hexaprenyl diphosphate (MNXM1371147; metacycM:CPD-9456), C30H49O7P2, charge -3, SMILES CC(C)=CCC/C(C)=C/CC/C(C)=C/CC/C(C)=C\CC/C(C)=C\CC/C(C)=C\COP(=O)([O-])OP(=O)([O-])[O-]
- isopentenyl diphosphate (MNXM83; chebi:128769), C5H9O7P2, charge -3, SMILES C=C(C)CCOP(=O)([O-])OP(=O)([O-])[O-]
EC numbers: 2.5.1.-; 2.5.1.31 (ditrans,polycis-undecaprenyl-diphosphate synthase [(2E,6E)-farnesyl-diphosphate specific])

The same reaction in each source database:
- ModelSEED rxn14334 (ditrans,tricis-hexaprenyl-diphosphate:isopentenyl-diphosphate hexaprenylcistransferase; R08750; ditrans,tricis-hexaprenyl-diphosphate:isopentenyl-diphosphate; ditrans,tricis-hexaprenyl-diphosphate:isopentenyl-diphosphatehexaprenylcistransferase): Isopentenyldiphosphate + ditrans,tricis-Hexaprenyl diphosphate = PPi + H+ + ditrans,tetracis-Heptaprenyl diphosphate
- ModelSEED rxn33320 (ditrans,tricis-hexaprenyl-diphosphate:isopentenyl-diphosphate; ditrans,tricis-hexaprenyl-diphosphate:isopentenyl-diphosphate hexaprenylcistransferase; ditrans,tricis-hexaprenyl-diphosphate:isopentenyl-diphosphatehexaprenylcistransferase; rxn1016_p): Isopentenyldiphosphate + ditrans,tricis-Hexaprenyl diphosphate = PPi + H+ + ditrans,tetracis-Heptaprenyl diphosphate
